MAPK8IP3: innate immunity interactions
Curated in InnateDB. Organism: Homo sapiens.

ARF6 interacts with MAPK8IP3 (physical association). affinity chromatography technology, PMID 19211056
MAPK8IP3 interacts with DCTN1 (physical association). anti tag coimmunoprecipitation, epithelial cell, cervical cell line, PMID 19211056
MAPK8IP3 interacts with KLC1 (physical association). affinity chromatography technology, PMID 19211056; affinity chromatography technology, PMID 11106729